3,3'-dimethylbisphenol A
Mus musculus, Comparative Toxicogenomics Database, MeSH C000730511

Interactions in context:
- [1-Methyl-3-isobutylxanthine co-treated with 3,3'-dimethylbisphenol A co-treated with INS1 protein] results in increased expression of FABP4 mRNA (PMID 39842701)
- [1-Methyl-3-isobutylxanthine co-treated with 3,3'-dimethylbisphenol A co-treated with INS1 protein] results in increased expression of LPL mRNA (PMID 39842701)
- [1-Methyl-3-isobutylxanthine co-treated with 3,3'-dimethylbisphenol A co-treated with INS1 protein] results in increased expression of PLIN1 mRNA (PMID 39842701)
- [1-Methyl-3-isobutylxanthine co-treated with 3,3'-dimethylbisphenol A co-treated with INS1 protein] results in increased expression of PPARG mRNA (PMID 39842701)

Effects on cell and tissue processes:
- [1-Methyl-3-isobutylxanthine co-treated with 3,3'-dimethylbisphenol A co-treated with INS1 protein] results in increased fat cell differentiation, in 3T3-L1 Cells (PMID 39842701)
